Organism: Cereibacter sphaeroides (strain ATCC 17023 / DSM 158 / JCM 6121 / CCUG 31486 / LMG 2827 / NBRC 12203 / NCIMB 8253 / ATH 2.4.1.) (Rhodobacter sphaeroides)

Sub-pathway: glycine from L-serine
Step 1 of 1: Serine hydroxymethyltransferase, gene glyA (RHOS4_24340), UniProt Q3IZN2, EC 2.1.2.1
  (6R)-5,10-methylene-5,6,7,8-tetrahydrofolate + glycine + H2O = (6S)-5,6,7,8-tetrahydrofolate + L-serine [RHEA:15481]
  Cofactors: pyridoxal 5'-phosphate
  Location: Cytoplasm
  Evidence for the pathway: by sequence model

Pathway: glycine biosynthesis (amino-acid biosynthesis) in Cereibacter sphaeroides (strain ATCC 17023 / DSM 158 / JCM 6121 / CCUG 31486 / LMG 2827 / NBRC 12203 / NCIMB 8253 / ATH 2.4.1.) (Rhodobacter sphaeroides).
